DOT5 (SGD:S000001272)
GO-CAM causal activity model. Organism: Saccharomyces cerevisiae S288C.

Annotated activities:
- DOT5 acts in cellular response to oxidative stress [genetic interaction: PMID 15051715]
- DOT5 acts in cell redox homeostasis [direct assay, mutant phenotype: PMID 10681558]
- DOT5 has nucleosome binding; occurs in chromatin [direct assay: PMID 42423308]
- DOT5 has thioredoxin-dependent peroxiredoxin activity [direct assay, mutant phenotype: PMID 10681558]
Other statements:
- DOT5 (located in nucleus) [direct assay: PMID 10681558]
- DOT5 (located in nucleus) [direct assay: PMID 2408019]